Curated chemical-gene interactions, Comparative Toxicogenomics Database
Organism: Homo sapiens

Interactions in context:
- the compound binds to and results in increased activity of NR1I2 protein (PMID 15039302)

Compound: ethotoin (MeSH C084606)
